MNXR133349: glutamate dehydrogenase

Reaction: NADH + H(+) + 2-oxohexanoate + NH4(+) = L-2-aminohexanoate + NAD(+) + H2O
Mass and charge balanced.
Compounds:
- NADH (MNXM10; chebi:57945), C21H27N7O14P2, charge -2, SMILES NC(=O)C1=CN([C@@H]2O[C@H](COP(=O)([O-])OP(=O)([O-])OC[C@H]3O[C@@H](N4C=NC5=C4N=CN=C5N)[C@H](O)[C@@H]3O)[C@@H](O)[C@H]2O)C=CC1
- H(+) (MNXM1; mnx:PROTON), H, charge 1, SMILES [H+]
- 2-oxohexanoate (MNXM3161; chebi:35177), C6H9O3, charge -1, SMILES CCCCC(=O)C(=O)[O-]
- NH4(+) (MNXM729302; chebi:28938), H4N, charge 1, SMILES [H][N+]([H])([H])[H]
- L-2-aminohexanoate (MNXM3290; chebi:58455), C6H13NO2, charge 0, SMILES CCCC[C@H]([NH3+])C(=O)[O-]
- NAD(+) (MNXM8; chebi:57540), C21H26N7O14P2, charge -1, SMILES NC(=O)C1=CC=C[N+]([C@@H]2O[C@H](COP(=O)([O-])OP(=O)([O-])OC[C@H]3O[C@@H](N4C=NC5=C4N=CN=C5N)[C@H](O)[C@@H]3O)[C@@H](O)[C@H]2O)=C1
- H2O (WATER; mnx:WATER), H2O, charge 0, SMILES [H]O[H]
EC numbers: 1.4.1.2 (glutamate dehydrogenase); 1.4.1.20 (phenylalanine dehydrogenase); 1.4.1.8 (valine dehydrogenase (NADP(+)))

The same reaction in each source database:
- SABIO-RK 7282: NAD+ + H2O + L-Norleucine = NADH + H+ + NH3 + 2-Oxohexanoate
